B3GALT4 (Homo sapiens): relations recorded in KEGG
The pairs below are inferred automatically from reactions and complexes. Any citations are for those, not for the pair itself.

B3GALT4 catalyses a step that follows the step catalysed by B3GLCT; B4GALT5; ENTPD3; EXTL3; GBGT1; GCNT3; GCNT4; GLA; GXYLT1; GYS2; LFNG; MGAT5B; OGT; PLOD3; PNPT1; POGLUT1; POMGNT1.
B3GALT4 catalyses a step that precedes the step catalysed by AK3; B3GLCT; B4GALT5; ENTPD3; ENTPD5; EXTL3; GBGT1; GCNT3; GCNT4; GLA; GXYLT1; LFNG; MGAT5B; OGT; PLOD3; PNPT1; POGLUT1; POMGNT1.